Pathway figure: WNT Pathways
Paper: Mathematical modeling of intracellular signaling pathways. Edda Klipp, et al. BMC Neurosci. 2006;7(Suppl 1):S10-S10. PMC1775040, F4
Candidate Homo sapiens genes, from OCR of the figure and alias matching: RHO, APC, GSK3B

Caption: WNT Pathways. The extracellular signaling molecule WNT activates three pathways: (1) Early cell fate decisions are controlled via the canonical pathway (middle): it comprises the regulation of gene expression by inducing β-catenin-mediated transcriptional activation. Interaction of WNT with the transmembrane receptor frizzled (FZ) activates dishevelled (DVL), which induces the disassembly of a complex consisting of axin, adenomatosis polysis coli (APC), glycogen synthase kinase 3β (GSK3β) and β-catenin. In non-stimulated cells, GSK3β phosphorylates β-catenin, thereby triggering its degradation. Activitation of the pathway effectively increases the levels of β-catenin in the cyctoplasm, which is then translocated to the nucleus. Here it it forms the β-catenin-T-cell specific transcription factor complex that activates the transcription of target genes. (2) In the planar cell polarity pathway (left), FZ functions through G-proteins to activate DVL, which thereupon signals to Rho GTPases (Rho or Rac or both). Activated Ras signals through the c-Jun amino (N)-terminal kinase (JNK). Activation of Rho-GTPases induces changes in the cytoskeleton. In neurons, this pathway is involved in dendritic arborization. (3) In the WNT/calcium pathway (right), activation of DVL activates protein kinase C (PKC) and induces the release of intracellular calcium, which activates a calcium/calmodulin-dependent protein kinase II (CaMKII).
